Causal activity model. Organism: Danio rerio.

1. activity of ptprz1b [mutant phenotype: PMID 34767486]
   is causally upstream of or within regulation of heart morphogenesis [mutant phenotype: PMID 34767486]

Gene products: ptprz1b

Model: Regulation of heart morphogenesis enabled by ptprz1b Drer